IMP biosynthesis via de novo pathway in Yersinia pseudotuberculosis serotype O:3 (strain YPIII)

Class: Purine metabolism

Sub-pathway: 5-amino-1-(5-phospho-D-ribosyl)imidazole-4-carboxamide from 5-amino-1-(5-phospho-D-ribosyl)imidazole-4-carboxylate
Step 1 of 2: Phosphoribosylaminoimidazole-succinocarboxamide synthase, gene purC (YPK_1364), UniProt B1JSG7, EC 6.3.2.6
  5-amino-1-(5-phospho-D-ribosyl)imidazole-4-carboxylate + L-aspartate + ATP = (2S)-2-[5-amino-1-(5-phospho-beta-D-ribosyl)imidazole-4-carboxamido]succinate + ADP + phosphate + 2 H(+) [RHEA:22628]
  Evidence for the pathway: by sequence model

Sub-pathway: 5-formamido-1-(5-phospho-D-ribosyl)imidazole-4-carboxamide from 5-amino-1-(5-phospho-D-ribosyl)imidazole-4-carboxamide (10-formyl THF route)
Step 1 of 1: Bifunctional purine biosynthesis protein PurH, gene purH (YPK_0357), UniProt B1JJL6, EC 2.1.2.3, 3.5.4.10
  (6R)-10-formyltetrahydrofolate + 5-amino-1-(5-phospho-beta-D-ribosyl)imidazole-4-carboxamide = 5-formamido-1-(5-phospho-D-ribosyl)imidazole-4-carboxamide + (6S)-5,6,7,8-tetrahydrofolate [RHEA:22192]
  IMP + H2O = 5-formamido-1-(5-phospho-D-ribosyl)imidazole-4-carboxamide [RHEA:18445]
  Evidence for the pathway: by sequence model

Sub-pathway: IMP from 5-formamido-1-(5-phospho-D-ribosyl)imidazole-4-carboxamide
Step 1 of 1: Bifunctional purine biosynthesis protein PurH, gene purH (YPK_0357), UniProt B1JJL6, EC 2.1.2.3, 3.5.4.10
  (6R)-10-formyltetrahydrofolate + 5-amino-1-(5-phospho-beta-D-ribosyl)imidazole-4-carboxamide = 5-formamido-1-(5-phospho-D-ribosyl)imidazole-4-carboxamide + (6S)-5,6,7,8-tetrahydrofolate [RHEA:22192]
  IMP + H2O = 5-formamido-1-(5-phospho-D-ribosyl)imidazole-4-carboxamide [RHEA:18445]
  Evidence for the pathway: by sequence model

Sub-pathway: N(2)-formyl-N(1)-(5-phospho-D-ribosyl)glycinamide from N(1)-(5-phospho-D-ribosyl)glycinamide (formate route)
Step 1 of 1: Formate-dependent phosphoribosylglycinamide formyltransferase, gene purT (YPK_2447), UniProt B1JP38, EC 6.3.1.21
  N(1)-(5-phospho-beta-D-ribosyl)glycinamide + formate + ATP => N(2)-formyl-N(1)-(5-phospho-beta-D-ribosyl)glycinamide + ADP + phosphate + H(+) [RHEA:24829]
  Evidence for the pathway: by sequence model

Sub-pathway: 5-amino-1-(5-phospho-D-ribosyl)imidazole from N(2)-formyl-N(1)-(5-phospho-D-ribosyl)glycinamide
Step 2 of 2: Phosphoribosylformylglycinamidine cyclo-ligase, gene purM (YPK_1351), UniProt B1JSF4, EC 6.3.3.1
  2-formamido-N(1)-(5-O-phospho-beta-D-ribosyl)acetamidine + ATP = 5-amino-1-(5-phospho-beta-D-ribosyl)imidazole + ADP + phosphate + H(+) [RHEA:23032]
  Location: Cytoplasm
  Evidence for the pathway: by sequence model
